The TIA pathway
Small RNA Profiling of Aster Yellows Phytoplasma-Infected Catharanthus roseus Plants Showing Different Symptoms. Nicoletta Contaldo, et al. Genes (Basel). 2023 May;14(5). PMC10218541, F7

A schematic representation of the TIA pathway. Enzyme abbreviations are written in capital letters next to the arrow, indicating the reaction that was catalyzed by each enzyme. Red colored enzymes are up-regulated by either, or both, ORCA2 and ORCA3. The inhibition of the enzyme by CR1 are directly indicated. The metabolites resulting from different enzymatic conversions are indicated by the appropriate arrows. The solid arrows represent single enzymatic conversions, whereas dashed arrows indicate multiple-step or uncharacterized enzymatic conversions. Asα (anthranilate synthase); TDC (tryptophan decarboxylase); CPR (cytochrome P450 reductase); G10H (geraniol 10-hydroxylase); STR (strictosidine synthase); T16H (tabersonine 16-hydroxylase); MAT (minovincinine-19-O-acetyltransferase); D4H (desacetoxyvindoline 4-hydroxylase); DAT (deacetylvindoline 4-O-acetyltransferase); and PRX1 (vacuolar class III peroxidase)

Candidate Homo sapiens genes, from OCR of the figure and alias matching: PAEP, PREP, PTPN22, ARSA, POR, CR1, CRIPTO, STATH, ACAT1, MAT1A, SLC6A3, PRDX1, PRRX1
